Text mining of the figure suggests these Homo sapiens genes: BCL2, JAK2, STAT3

Caption: Selaginellin B induces autophagy and apoptosis in ASPC-1 and PANC-1 cells through activating the JAK2/STAT3 signal pathway.
Paper: Selaginellin B induces apoptosis and autophagy in pancreatic cancer cells via the JAK2/STAT3 signaling pathway. Peng Chu, et al. Am J Transl Res. 2020;12(11):7127-7143. PMC7724349, F8
Pathway figure: Selaginellin B induces autophagy and apoptosis in ASPC-1 and PANC-1 cells through activating the JAK2/STAT3 signal pathway
